# Dalbavancin Action Pathway (SMP0125875, PW127447)

Organism: Staphylococcus aureus
Category: Metabolite Pathway / Drug Action

## Summary
Dalbavancin is an antibacterial used to treat acute bacterial skin and skin structure infections (ABSSSI) caused by susceptible strains of Gram-positive bacteria. Dalbavancin is a second-generation lipoglycopeptide antibiotic that was designed to improve on the natural glycopeptides currently available, such as vancomycin and teicoplanin. Dalbavancin has a spectrum and mechanism of action similar to vancomycin, a naturally formed glycopeptide antimicrobial. The bactericidal action of dalbavancin results primarily from inhibition of cell-wall biosynthesis. Specifically, dalbavancin prevents incorporation of N-acetylmuramic acid (NAM)- and N-acetylglucosamine (NAG)-peptide subunits from being incorporated into the peptidoglycan matrix; which forms the major structural component of Gram-positive cell walls. The large hydrophilic molecule is able to form hydrogen bond interactions with the terminal D-alanyl-D-alanine moieties of the NAM/NAG-peptides, which is normally a five-point interaction. Binding of dalbavancin to the D-Ala-D-Ala prevents the incorporation of the NAM/NAG-peptide subunits into the peptidoglycan matrix. In addition, dalbavancin alters bacterial-cell-membrane permeability and RNA synthesis. Dalbavancin for injection is indicated for the treatment of adult patients with ABSSSI, caused by susceptible isolates of the following gram-positive microorganisms: Staphylococcus aureus (including methicillin-susceptible and methicillin-resistant strains), Streptococcus pyogenes, Streptococcus agalactiae, Streptococcus dysgalactiae, Streptococcus anginosus group (including Streptococcus anginosus, Streptococcus intermedius, Streptococcus constellatus) and Enterococcus faecalis (vancomycin susceptible strains). Dalbavancin is not active against gram-negative bacteria.

## Genes in the diagram
pbp3

## Compounds and other labels in the diagram
Peptide; Protein

## References
PMID 18359966, PMID 18728718, PMID 25578881